Possible Homo sapiens genes, matched automatically to the figure's text: ERBB4, ACTA1, ERBB3, ACTA2, ACTC1, EGFR, MAPK11, ERBB2, MAPK10, ACTG2, ACTG1, MAPK9, MAPK8, MAPK14, ACTB, MAPK13, MAPK3, MAPK1, MAPK12

Caption: The links are defined by the LinkDB function from the KEGG website. The top ten over-represented pathways from the GWAS and expression studies () plus the top twenty over-represented pathways from the meta-analysis () are shown. The insulin signaling pathway, linking the MAPK signaling with the starch and sucrose metabolism, is also shown. Three pathways (drug metabolism - cytochrome P450, heparan sulfate biosynthesis and type 1 diabetes mellitus shown with gray thatched background) did not cross talk with the other top pathways over-represented in this study. The pathway's rank in the meta-analysis is provided in parenthesis. The pathways unique to the GWAS PD study are green, those unique to the expression PD study are pink and the pathways common to both expression and GWAS PD studies are yellow.
Paper: Identifying Consensus Disease Pathways in Parkinson's Disease Using an Integrative Systems Biology Approach. Yvonne J. K. Edwards, et al. PLoS One. 2011;6(2):e16917. PMC3043094, Figure 5
Pathway figure: Identifying Consensus Disease Pathways in Parkinson's Disease Using an Integrative Systems Biology Approach
